RHEA:59848: (2R,3S)-dihydrodehydrodiconiferyl alcohol + NADPH + H(+) = (S)-tetrahydrodehydrodiconiferyl alcohol + NADP(+)

Left side:
- (2R,3S)-dihydrodehydrodiconiferyl alcohol: CHEBI:143258; formula C20H24O6, charge 0; SMILES COc1cc([C@@H]2Oc3c(OC)cc(CCCO)cc3[C@H]2CO)ccc1O
- NADPH [NADPH(4−)]: CHEBI:57783; formula C21H26N7O17P3, charge -4; SMILES NC(=O)C1=CN([C@@H]2O[C@H](COP(=O)([O-])OP(=O)([O-])OC[C@H]3O[C@@H](n4cnc5c(N)ncnc54)[C@H](OP(=O)([O-])[O-])[C@@H]3O)[C@@H](O)[C@H]2O)C=CC1
- H(+) [hydron]: CHEBI:15378; formula H, charge 1; SMILES [H+]
Right side:
- (S)-tetrahydrodehydrodiconiferyl alcohol: CHEBI:143262; formula C20H26O6, charge 0; SMILES COc1cc(C[C@H](CO)c2cc(CCCO)cc(OC)c2O)ccc1O
- NADP(+) [NADP(3−)]: CHEBI:58349; formula C21H25N7O17P3, charge -3; SMILES NC(=O)c1ccc[n+]([C@@H]2O[C@H](COP(=O)([O-])OP(=O)([O-])OC[C@H]3O[C@@H](n4cnc5c(N)ncnc54)[C@H](OP(=O)([O-])[O-])[C@@H]3O)[C@@H](O)[C@H]2O)c1
Reaction SMILES (left to right): COC1=C(O)C=CC([C@@H]2OC3=C(/C=C(CCCO)\C=C/3OC)[C@H]2CO)=C1.NC(=O)C1=CN([C@@H]2O[C@H](COP(=O)([O-])OP(=O)([O-])OC[C@H]3O[C@@H](N4C=NC5=C4N=CN=C5N)[C@H](OP(=O)([O-])[O-])[C@@H]3O)[C@@H](O)[C@H]2O)C=CC1.[H+]>>COC1=CC(CCCO)=CC([C@@H](CO)CC2=CC(OC)=C(O)C=C2)=C1O.NC(=O)C1=CC=C[N+]([C@@H]2O[C@H](COP(=O)([O-])OP(=O)([O-])OC[C@H]3O[C@@H](N4C=NC5=C4N=CN=C5N)[C@H](OP(=O)([O-])[O-])[C@@H]3O)[C@@H](O)[C@H]2O)=C1
Status: approved, chemically balanced.

Enzymes curated in Swiss-Prot (5 proteins, 5 organisms):
- Arabidopsis thaliana (Mouse-ear cress): PCBER1, Phenylcoumaran benzylic ether reductase 1 (Q9T030; experimental; PMID:26601823)
- Ginkgo biloba (Ginkgo) (Maidenhair tree): IRL1, Phenylcoumaran benzylic ether reductase IRL1 (M1T9X3; experimental; PMID:23459862)
- Nicotiana tabacum (Common tobacco): TP7, Phenylcoumaran benzylic ether reductase TP7 (B6VRE8; experimental; PMID:12369619)
- Pinus taeda (Loblolly pine): PCBER, Phenylcoumaran benzylic ether reductase PT1 (Q9LL41; experimental; PMID:10066819, PMID:12369619)
- Populus trichocarpa (Western balsam poplar) (Populus balsamifera subsp. trichocarpa): PCBER, Phenylcoumaran benzylic ether reductase POP1 (B9HRL7; experimental; PMID:10066819)

Literature: PMID:10066819, PMID:12369619
